Saccharomyces cerevisiae S288C: enzymatic reactions outside pathways, EC 4.2

Source: YeastPathways

Reactions:
- (3R)-3-hydroxy-cerotoyl-CoA => trans-cerot-2-enoyl-CoA + H2O (EC 4.2.1.134; RXN-13305)
   enzyme: 3-hydroxy-cerotoyl-CoA dehydratase, encoded by PHS1 (YJL097W); evidence: experimental, PMID 17719544, 18272525
- (3R)-3-hydroxy-lignoceroyl-CoA => trans-lignocer-2-enoyl-CoA + H2O (EC 4.2.1.134; RXN-13304)
   enzyme: 3-hydroxy-lignoceroyl-CoA dehydratase, encoded by PHS1 (YJL097W); evidence: experimental, PMID 17719544, 18272525
- (3R)-3-hydroxy-behenoyl-CoA => trans-docos-2-enoyl-CoA + H2O (EC 4.2.1.134; RXN-13303)
   enzyme: 3-hydroxy-behenoyl-CoA dehydratase, encoded by PHS1 (YJL097W); evidence: experimental, PMID 17719544, 18272525
- (3R)-3-hydroxy-arachidoyl-CoA => trans-arachido-2-enoyl-CoA + H2O (EC 4.2.1.134; RXN-13302)
   enzyme: 3-hydroxy-arachidoyl-CoA dehydratase, encoded by PHS1 (YJL097W); evidence: experimental, PMID 17719544, 18272525
- L-cysteine + L-homocysteine <=> L-cystathionine + hydrogen sulfide (EC 4.2.1.22; RXN66-562)
   enzyme: cystathionine beta-synthase, encoded by CYS4 (YGR155W)
- 2 L-cysteine <=> lanthionine + hydrogen sulfide (EC 4.2.1.22; RXN66-534)
   enzyme: cystathionine beta-synthase, encoded by CYS4 (YGR155W)
- methylglyoxal + H2O => (R)-lactate + H+ (EC 4.2.1.130; GLYOXIII-RXN)
   enzyme: glutathione-independent glyoxalase, gene not recorded; evidence: experimental, PMID 26370081
- hydrogencarbonate + H+ <=> CO2 + H2O (EC 4.2.1.1; RXN0-5224)
   enzyme: carbonate dehydratase, encoded by NCE103 (YNL036W)
- a pyrimidine base lesion in DNA + H2O <=> a [DNA]-3'-alpha,beta-unsaturated aldehyde + a 5'-phospho-[DNA] + a modified nucleobase + H+ (EC 4.2.99.18; RXN0-2601)
   enzyme: 8-OxoGuanine Glycosylase/lyase, encoded by OGG1 (YML060W)
   enzyme: APurinic/apyrimidinic eNdonuclease, encoded by APN1 (YKL114C)
- L-serine + indole => L-tryptophan + H2O (EC 4.2.1.122; RXN0-2382)
   enzyme: tryptophan synthetase, encoded by TRP5 (YGL026C)
- (6R)-4a-hydroxy-tetrahydrobiopterin => (6R)-L-erythro-6,7-dihydrobiopterin + H2O (EC 4.2.1.96; RXN-7908)
   enzyme: 4α-hydroxytetrahydrobiopterin dehydratase, encoded by YHL018W
- urea <=> H2O + cyanamide (EC 4.2.1.69; CYANAMIDE-HYDRATASE-RXN)
   enzyme: cyanamide hydratase, encoded by DDI2 (YFL061W), DDI3 (YNL335W)
- a (2E)-2-enoyl-CoA + H2O => a 2,3,4-saturated (3R)-3-hydroxyacyl-CoA (EC 4.2.1.119; RXN-7699)
   enzyme: trans-2-enoyl-CoA hydratase 2, encoded by FOX2 (YKR009C); evidence: experimental, PMID 1551874, 10497229, 16574148
- a DNA containing an apurinic/apyrimidinic site => a 5'-phospho-[DNA] + a DNA with 3'-terminal unsaturated sugar + H+ (EC 4.2.99.18; 4.2.99.18-RXN)
   enzyme: bifunctional N-glycosylase/AP lyase ogg2, encoded by NTG1 (YAL015C)
   enzyme: bifunctional N-glycosylase/AP lyase, encoded by NTG2 (YOL043C)
   enzyme: 8-OxoGuanine Glycosylase/lyase, encoded by OGG1 (YML060W)
   enzyme: APurinic/apyrimidinic eNdonuclease, encoded by APN1 (YKL114C)
   enzyme: DNA-(apurinic or apyrimidinic site) lyase, encoded by APN2 (YBL019W)
- ATP + (S)-NADHX => H+ + phosphate + NADH + ADP (EC 4.2.1.93; 4.2.1.93-RXN)
   enzyme: ATP-dependent NADH-hydrate dehydratase, encoded by YKL151C; evidence: computational, PMID 15189570
- (2S,3S)-2-methylcitrate <=> cis-2-methylaconitate + H2O (EC 4.2.1.79; 2-METHYLCITRATE-DEHYDRATASE-RXN)
   enzyme: prpD Homolog, encoded by PDH1 (YPR002W)
- L-cysteine + H2O <=> L-serine + hydrogen sulfide (EC 4.2.1.22; RXN-19038)
   enzyme: cystathionine beta-synthase, encoded by CYS4 (YGR155W)
- citrate <=> D-threo-isocitrate (EC 4.2.1.3; RXN-14047)
   enzyme: aconitase, encoded by ACO1 (YLR304C)
   enzyme: aconitate hydratase, encoded by ACO2 (YJL200C)
- (2R)-homocitrate => (1R,2S)-homoisocitrate (EC 4.2.1.114; RXN-13722)
   enzyme: homoaconitate hydratase, encoded by LYS4 (YDR234W)
- (2E,5E)-dodeca-2,5-dienoyl-CoA + H2O => (3R)-hydroxy-5-trans-dodecenoyl-CoA (EC 4.2.1.119; RXN-14801)
   enzyme: trans--2-enoyl-CoA hydratase 2, encoded by FOX2 (YKR009C); evidence: experimental, PMID 1551874, 10497229, 16574148
- 2-trans, 5-cis, 7-trans-tetradecatrienoyl-CoA + H2O => (3R)-hydroxy- 5-cis, 7-trans-tetradecadienoyl-CoA (EC 4.2.1.119; RXN-14797)
   enzyme: trans--2-enoyl-CoA hydratase 2, encoded by FOX2 (YKR009C); evidence: experimental, PMID 1551874, 10497229, 16574148
- 2-trans-nonenoyl-CoA + H2O => (3R)-hydroxy-nonanoyl-CoA (EC 4.2.1.119; RXN-14794)
   enzyme: trans--2-enoyl-CoA hydratase 2, encoded by FOX2 (YKR009C); evidence: experimental, PMID 1551874, 10497229, 16574148
- 2-trans, 4-trans-undecadienoyl-CoA + H2O => (3R)-hydroxy, 4-trans-undecenoyl-CoA (EC 4.2.1.119; RXN-14791)
   enzyme: trans--2-enoyl-CoA hydratase 2, encoded by FOX2 (YKR009C); evidence: experimental, PMID 1551874, 10497229, 16574148
- 2-trans-6-trans-tridecadienoyl-CoA + H2O => (3R)-hydroxy, 6-trans-tridecenoyl-CoA (EC 4.2.1.119; RXN-14786)
   enzyme: trans--2-enoyl-CoA hydratase 2, encoded by FOX2 (YKR009C); evidence: experimental, PMID 1551874, 10497229, 16574148
- (3E)-undec-2-enoyl-CoA + H2O => (3R)-hydroxy-undecanoyl-CoA (EC 4.2.1.119; RXN-14778)
   enzyme: trans--2-enoyl-CoA hydratase 2, encoded by FOX2 (YKR009C); evidence: experimental, PMID 1551874, 10497229, 16574148
- 2-trans,6-cis-tridecadienoyl-CoA + H2O => (3R)-hydroxy, 6-cis-tridecenoyl-CoA (EC 4.2.1.119; RXN-14772)
   enzyme: trans--2-enoyl-CoA hydratase 2, encoded by FOX2 (YKR009C); evidence: experimental, PMID 1551874, 10497229, 16574148
